# PIGY, phosphatidylinositol glycan anchor biosynthesis, class Y (Homo sapiens)

Lipid-related gene in the LIPID MAPS Proteome Database (LMP006783). Gene ID 84992. UniProt Q3MUY2.

Synonyms: PIG-Y
Alternate names: phosphatidylinositol N-acetylglucosaminyltransferase subunit Y; phosphatidylinositol-glycan biosynthesis class Y protein
Map Location: 4q22.1
Summary: The protein encoded by this gene is part of the GPI-N-acetylglucosaminyltransferase (GIP-GnT) complex which initiates the biosynthesis of glycosylphosphatidylinositol (GPI). GPI is synthesized in the endoplasmic reticulum and serves as an anchor for many surface proteins. Proteins containing GPI anchors can have an important role in cell-cell interactions. The transcript for this gene is bicistronic. The downstream open reading frame encodes this GPI-GnT complex protein, while the upstream open reading frame encodes a protein with unknown function, as represented by GeneID:100996939. [provided by RefSeq, Aug 2012]
Function: Component of the GPI-GlcNAc transferase (GPI-GnT) complex in the endoplasmic reticulum, a complex that catalyzes transfer of GlcNAc from UDP-GlcNAc to an acceptor phosphatidylinositol, the first step in the production of GPI- anchors for cell surface proteins. May act by regulating the catalytic subunit PIGA.
Pathway: Glycolipid biosynthesis; glycosylphosphatidylinositol- anchor biosynthesis.
Subcellular Location: Endoplasmic reticulum membrane ; Multi-pass membrane protein .
Subunit: Interacts with the GPI-GnT complex composed of PIGA, PIGC, PIGH, PIGP, PIGQ and DPM2. Interacts directly with PIGA. Does not interact with Ras proteins.
KEGG pathways: Glycosylphosphatidylinositol(GPI)-anchor biosynthesis; Metabolic pathways
GO process: GPI anchor biosynthetic process (IDA)
GO component: endoplasmic reticulum membrane (IDA); glycosylphosphatidylinositol-N-acetylglucosaminyltransferase (GPI-GnT) complex (IDA); integral component of membrane (IEA); plasma membrane (IDA)
Domains: Phosphatidylinositol N-acetylglucosaminyltransferase subunit Y